Pathway figure: Schematic representation of the exosome release pathway and the proposed activation of the immune response by exosomal Hsp70
Paper: Exosomal membrane molecules are potent immune response modulators. Paras K Anand. Commun Integr Biol. 2010 Sep-Oct;3(5):405-408. PMC2974066, F2

Caption: Schematic representation of the exosome release pathway and the proposed activation of the immune response by exosomal Hsp70. (1) Extracellular molecules or membrane proteins are internalized into the endosomes that form intra-luminal vesicles by the inward budding of their limiting membrane. (2) Under certain conditions, these MVBs fuse with the plasma membrane releasing their ILVs to the outside where they are known as exosomes. (3) Exosomes exhibit the same orientation of their membrane proteins as on the plasma membrane with extracellular domain of the protein present on the exosomal surface. (4) Exosomes that are Hsp70-positive can interact with TLRs on the cell surface (5) thus activating NF-⊠B signaling pathway.
